G(M3) Ganglioside
Mus musculus, Comparative Toxicogenomics Database, MeSH D005679

G(M3) Ganglioside analog results in decreased expression of protein:
- Ccnd1, Ccne1, Cdk2, Cdk4 (PMID 17317719)

G(M3) Ganglioside analog results in decreased expression of mRNA:
- Ccnd1, Ccne1 (PMID 17317719)

Interactions in context:
- [G(M3) Ganglioside results in increased expression of BCL2 protein] which results in decreased susceptibility to Etoposide (PMID 16571667)
- PYCARD gene mutant form inhibits the reaction [Adenosine Triphosphate results in increased abundance of G(M3) Ganglioside] (PMID 24475307)
- ST3GAL5 protein results in increased chemical synthesis of G(M3) Ganglioside (PMID 16571667)
- ST8SIA1 protein results in decreased abundance of G(M3) Ganglioside (PMID 11574545)

Effects on cell and tissue processes:
- [3,3'-dichlorobiphenyl affects ganglioside metabolic process] which results in decreased abundance of G(M3) Ganglioside, in Embryo, Mammalian, Neural Stem Cells, Cell Line (PMID 34627992)
